# Chitinase-3-like protein 1 (gene CHI3L1, UniProt P30922, BMDBP02011)

Organism: Bos taurus
Type: enzyme
General function: Involved in cation binding
Specific function: Carbohydrate-binding lectin with a preference for chitin. Has no chitinase activity. May play a role in tissue remodeling and in the capacity of cells to respond to and cope with changes in their environment. Plays a role in T-helper cell type 2 (Th2) inflammatory response and IL-13-induced inflammation, regulating allergen sensitization, inflammatory cell apoptosis, dendritic cell accumulation and M2 macrophage differentiation. Facilitates invasion of pathogenic enteric bacteria into colonic mucosa and lymphoid organs. Mediates activation of AKT1 signaling pathway and subsequent IL8 production in colonic epithelial cells. Regulates antibacterial responses in lung by contributing to macrophage bacterial killing, controlling bacterial dissemination and augmenting host tolerance. Also regulates hyperoxia-induced injury, inflammation and epithelial apoptosis in lung (By similarity).

## Associated metabolites
Sucrose